Pathway component for cell cycle G2/M DNA damage checkpoint regulation
The use of variations in proteomes to predict, prevent, and personalize treatment for clinically nonfunctional pituitary adenomas. Xianquan Zhan, et al. EPMA J. 2010 Sep;1(3):439-459. PMC3405333, F9

Pathway component for cell cycle G2/M DNA damage checkpoint regulation. The various shapes of nodes denote the different functions. A duplicated shape means this node contains multiple components. An arrow denotes the pathway direction. A line with a small circle denotes a biological result. Reproduced from Zhan and Desiderio [], with permission from BioMed Central open access journal; copyright remains with the authors

Automatic matches of the figure's words to Homo sapiens gene names (unchecked): ARC, BRCA1, CD2
